Possible Homo sapiens genes, matched automatically to the figure's text: ERBB2, ERBB4, ERBB3, NRG1, SRC, PDK1, MTOR, GATA4

Caption: Mechanisms underlying modulation of HER2-directed therapy cardiotoxicity through aerobic exercise. Aerobic exercise induces cardioprotection via upregulation of Nrg1 synthesis and release, thus activating pathways A–C; inhibition of TGF-β1 and C/EBPβ signaling and upregulation of GATA4 (pathway D); and activation of AMPK expression (pathway E).Abbreviations: AMPK, AMP-activated protein kinase; C/EBPβ, CCAAT/enhancer binding protein; Fak, focal adhesion kinase; MAPK, mitogen-activated protein kinase; Nrg1, Neuregulin-1β; PI3K, phosphatidylinositol 3-kinase; Smad, small mother against decapentaplegic; TGFβ, transforming growth factor β.
Paper: The Potential Role of Aerobic Exercise to Modulate Cardiotoxicity of Molecularly Targeted Cancer Therapeutics. Jessica M. Scott, et al. Oncologist. 2013 Feb;18(2):221-231. PMC3579607, Figure 2
Pathway figure: Mechanisms underlying modulation of HER2-directed therapy cardiotoxicity through aerobic exercise
